superpathway of ubiquinol-6 biosynthesis (late decarboxylation)

Organisms with evidence: Saccharomyces cerevisiae
Source: MetaCyc
The source copy stores no step order; order and directions below are inferred from shared metabolites.

Steps:
1. all-trans-hexaprenyl diphosphate + 4-aminobenzoate => 3-all trans-hexaprenyl-4-aminobenzoate + diphosphate (EC 2.5.1.39; RXN-14291)
   enzyme: 4-aminobenzoate:hexaprenyl-diphosphate hexaprenyltransferase [Saccharomyces cerevisiae], encoded by COQ2 (YNR041C); located in mitochondrial inner membrane
2. 3-all trans-hexaprenyl-4-aminobenzoate + 2 reduced ferredoxin [iron-sulfur] cluster + oxygen + 2 H+ => 3-all trans-hexaprenyl-4-amino-5-hydroxybenzoate + 2 oxidized ferredoxin [iron-sulfur] cluster + H2O (EC 1.14.15.M57; RXN-14292)
   enzyme: 3-hexaprenyl-4-aminobenzoate monooxygenase [Saccharomyces cerevisiae], encoded by COQ6 (YGR255C); located in mitochondrial lumen
3. 3-all trans-hexaprenyl-4-amino-5-hydroxybenzoate + oxygen + 4 reduced ferredoxin [iron-sulfur] cluster + 5 H+ => 3-all trans-hexaprenyl-4,5-dihydroxybenzoate + 4 oxidized ferredoxin [iron-sulfur] cluster + H2O + ammonium (EC 1.14.15.M57; RXN-20171)
   enzyme: 3-all trans-hexaprenyl-4-amino-5-hydroxybenzoate deaminase/hydroxylase [Saccharomyces cerevisiae], encoded by COQ6 (YGR255C); located in mitochondrial lumen
4. all-trans-hexaprenyl diphosphate + 4-hydroxybenzoate => 3-hexaprenyl-4-hydroxybenzoate + diphosphate (EC 2.5.1.39; RXN-9003)
   enzyme: para-hydroxybenzoate:hexaprenyl-diphosphate hexaprenyltransferase [Saccharomyces cerevisiae], encoded by COQ2 (YNR041C); located in mitochondrial inner membrane
5. 3-hexaprenyl-4-hydroxybenzoate + oxygen + 2 reduced ferredoxin [iron-sulfur] cluster + 2 H+ => 3-all trans-hexaprenyl-4,5-dihydroxybenzoate + H2O + 2 oxidized ferredoxin [iron-sulfur] cluster (EC 1.14.15.M7; RXN3O-58)
   enzyme: 3-hexaprenyl-4-hydroxybenzoate monooxygenase [Saccharomyces cerevisiae], encoded by COQ6 (YGR255C); located in mitochondrial lumen
6. S-adenosyl-L-methionine + 3-all trans-hexaprenyl-4,5-dihydroxybenzoate => 3-all trans-hexaprenyl-4-hydroxy-5-methoxybenzoate + S-adenosyl-L-homocysteine + H+ (EC 2.1.1.114; RXN-20172)
   enzyme: 3-hexaprenyl-4,5-dihydroxybenzoate O-methyltransferase [Saccharomyces cerevisiae], encoded by COQ3 (YOL096C); located in mitochondrial inner membrane
   enzyme: 3-all trans-hexaprenyl-4,5-dihydroxybenzoate O-methyltransferase [Saccharomyces cerevisiae], encoded by COQ3 (YOL096C); located in mitochondrial inner membrane
   follows step 3
7. H+ + 3-all trans-hexaprenyl-4-hydroxy-5-methoxybenzoate => 2-all trans-hexaprenyl-6-methoxyphenol + CO2 (EC 4.1.1.-; RXN3O-73)
   no enzyme is linked to this step in the database
8. 2-all trans-hexaprenyl-6-methoxyphenol + oxygen + NADPH + H+ => 2-all trans-hexaprenyl-6-methoxyhydroquinone + H2O + NADP+ (EC 1.14.13.-; RXN3O-12)
   no enzyme is linked to this step in the database
9. S-adenosyl-L-methionine + 2-all trans-hexaprenyl-6-methoxyhydroquinone => H+ + 2-all-trans-hexaprenyl-6-methoxy-3-methyl-1,4-benzoquinol + S-adenosyl-L-homocysteine (EC 2.1.1.201; RXN3O-54)
   enzyme: 2-hexaprenyl-6-methoxy-1,4-benzoquinol C-methyltransferase [Saccharomyces cerevisiae], encoded by COQ5 (YML110C)
10. 2-all-trans-hexaprenyl-6-methoxy-3-methyl-1,4-benzoquinol + oxygen + a reduced unknown electron carrier => 3-demethylubiquinol-6 + H2O + an oxidized unknown electron carrier (EC 1.14.99.60; RXN3O-75)
   enzyme: 5-demethoxyubiquinol hydroxylase [Saccharomyces cerevisiae], encoded by COQ7 (YOR125C)
11. S-adenosyl-L-methionine + 3-demethylubiquinol-6 => H+ + ubiquinol-6 + S-adenosyl-L-homocysteine (EC 2.1.1.64; RXN3O-102)
   enzyme: 2-hexaprenyl-3-methyl-5-hydroxy-6-methoxy-1,4-benzoquinol O-methyltransferase [Saccharomyces cerevisiae], encoded by COQ3 (YOL096C); located in mitochondrial inner membrane

Genes (5): COQ2, COQ6, COQ3, COQ5, COQ7

Identifier: PWY-7235
Synonyms: superpathway of ubiquinol-6 biosynthesis (eukaryotic)
Pathway class: Ubiquinol Biosynthesis
Sub-pathways: ubiquinol-6 biosynthesis from 4-aminobenzoate (yeast); ubiquinol-6 biosynthesis (late decarboxylation)
Linked pathways: 4-aminobenzoate -> 4-aminobenzoate biosynthesis I; all-trans-hexaprenyl diphosphate -> hexaprenyl diphosphate biosynthesis
Expected taxonomic range: Fungi
